Curated chemical-gene interactions, Comparative Toxicogenomics Database
Organism: Gallus gallus

Interactions in context:
- the compound binds to and results in increased activity of AR protein (PMID 33049310)
- the compound binds to and results in increased activity of ESR1 protein (PMID 33049310)

Compound: mono-(2-ethylhexyl)phthalate (MeSH C016599)
